Reaction: Cytoplasmic O antigen group O:2 partial repeat unit (1) on undecaprenyl diphosphate carrier + dTDP = dTDP-beta-L-rhamnose + Undecaprenyl-diphosphate-galactose
Not balanced or not checked.
Compounds:
- Cytoplasmic O antigen group O:2 partial repeat unit (1) on undecaprenyl diphosphate carrier (MNXM1094349; biggM:udcdpgal_a1_3_rmn)
- dTDP (MNXM152; chebi:58369), C10H13N2O11P2, charge -3, SMILES CC1=CN([C@H]2C[C@H](O)[C@@H](COP(=O)([O-])OP(=O)([O-])[O-])O2)C(=O)NC1=O
- dTDP-beta-L-rhamnose (MNXM1106112; chebi:57510), C16H24N2O15P2, charge -2, SMILES CC1=CN([C@H]2C[C@H](O)[C@@H](COP(=O)([O-])OP(=O)([O-])O[C@H]3O[C@@H](C)[C@H](O)[C@@H](O)[C@H]3O)O2)C(=O)NC1=O
- Undecaprenyl-diphosphate-galactose (MNXM147330; biggM:udcdpgal)

The same reaction in each source database:
- BiGG: DTDP C10H13N2O11P2 + H+ + Cytoplasmic O antigen group O:2 partial repeat unit (1) on undecaprenyl diphosphate carrier = DTDP-L-rhamnose + Undecaprenyl-diphosphate-galactose

Names: Rhamnosyltransferase gal(a1-3)rmn

Source identifiers: BiGG GTGAL13RMN
MetaNetX MNXR157921
